Regulon: NarL regulon
Species: Escherichia coli str. K-12 substr. MG1655
Database: CollecTF
Regulator gene: P0AF28, DNA-binding transcriptional dual regulator NarL

Repressed targets (4):
Operon b1590 to b1587
  - ynfH (b1590), putative menaquinol dehydrogenase: site TAACCCAAAATGGGTA at NC_000913.2:1656001-1656016, Beta-gal reporter assay, DNAse footprinting, EMSA, PMID 19251855
  - ynfG (b1589), putative oxidoreductase YnfG
  - ynfF (b1588), putative selenate reductase YnfF
  - ynfE (b1587), putative selenate reductase YnfE
